L-isoleucine biosynthesis in Streptococcus thermophilus (strain ATCC BAA-491 / LMD-9)

Class: Amino-acid biosynthesis

Sub-pathway: L-isoleucine from 2-oxobutanoate
Step 2 of 4: Ketol-acid reductoisomerase (NADP(+)), gene ilvC (STER_1848), UniProt Q03IJ9, EC 1.1.1.86
  (2R)-2,3-dihydroxy-3-methylbutanoate + NADP(+) = (2S)-2-acetolactate + NADPH + H(+) [RHEA:22068]
  (2R,3R)-2,3-dihydroxy-3-methylpentanoate + NADP(+) = (S)-2-ethyl-2-hydroxy-3-oxobutanoate + NADPH + H(+) [RHEA:13493]
  Cofactors: Mg(2+)
  Function: Involved in the biosynthesis of branched-chain amino acids (BCAA). Catalyzes an alkyl-migration followed by a ketol-acid reduction of (S)-2-acetolactate (S2AL) to yield (R)-2,3-dihydroxy-isovalerate. In the isomerase reaction, S2AL is rearranged via a Mg-dependent methyl migration to produce 3-hydroxy-3-methyl-2-ketobutyrate (HMKB). In the reductase reaction, this 2-ketoacid undergoes a metal-dependent reduction by NADPH to yield (R)-2,3-dihydroxy-isovalerate.
  Evidence for the pathway: by sequence model
